Chatt cycle (solid arrows); dotted: dinuclear pathway with N−N cleavage
A Chatt‐Type Catalyst with One Coordination Site for Dinitrogen Reduction to Ammonia. Tobias A. Engesser, et al. Chemistry. 2020 Nov 20;26(65):14807-14812. PMC7756349, S2
